# BAZ1B (bromodomain adjacent to zinc finger domain 1B)

Organism: Homo sapiens
Source: iPTMnet

Substrates (phosphorylation sites) (1):
- H2AX (H2A.X variant histone): Y143 (SIGNOR); PMID 19092802
